Transcription factor: E(z) (Enhancer of zeste)
Species: Drosophila melanogaster
Database: DroID transcription factor to gene interactions

Targets from modENCODE-24-JAN-11 (1588):
abd-A, Abd-B, Acadvl, Ack-like, Act5C, Actn3, ACXD, Acyp2, Ada, Ada3, Adat1, adp, Adss, Aef1, AGO1, AGO2, Agpat4, Alg11, Alg13, Alh, ALiX, Alp10, Alp9, alpha-Man-IIb, alpha-Spec,
alphaSnap, alt, amon, Amun, amx, ana, anchor, Ankle2, Antp, aop, ap, AP-1gamma, AP-1mu, AP-2alpha, aph-1, APP-BP1, Aps, apt, ara, Arf1, ArfGAP3, Arfrp1, Arglu1, ArgRS, ArgRS-m,
Arms, Arp3, arr, Art1, Art3, Art8, asf1, Ask1, ASPP, AspRS, Atat, Atet, Atg13, Atg17, Atg18b, Atg4a, Atg7, Atg8a, Atg9, atl, Atpalpha, ATPCL, ATPsynC, ATPsyngamma, Atxn7,
aus, Axn, B-H1, B-H2, B4, bab1, bab2, babo, Bacc, bai, Baldspot, ball, bap, Bap60, BBS1, BEAF-32, beag, betaGlu, bi, BI-1, Bicra, bif, bigmax, bin, Bin1,
bin3, bisc, Blos1, Blos2, blw, bmm, BNIP3, BORCS6, bowl, brat, Bruce, brwl, Bsg, BTBD9, btd, btz, bun, bves, c(3)G, c11.1, c12.1, c12.2, C15, ca, cad,
Caf1-105, CalpA, Calr, Cand1, CAP, Cap-H2, caps, capt, capu, caup, cav, Cbl, cbt, Cchl, Ccm3, Ccp84Ag, CdGAPr, CDK2AP1, cdm, CecA1, ced-6, CenB1A, CenG1A, Cerk, CG10011,
CG1024, CG10265, CG10332, CG10338, CG10340, CG10366, CG10383, CG10466, CG10479, CG10512, CG10565, CG10600, CG10804, CG10903, CG10904, CG10962, CG1103, CG11052, CG11076, CG11109, CG11151, CG11178, CG11247, CG11263, CG11362,
CG11403, CG11454, CG11596, CG11608, CG1161, CG11617, CG11710, CG11714, CG11777, CG11791, CG11882, CG11975, CG11999, CG12010, CG12024, CG12054, CG12096, CG12123, CG12159, CG1227, CG12316, CG12341, CG12384, CG1271, CG12713,
CG12746, CG12818, CG12935, CG12945, CG12948, CG12951, CG12991, CG13005, CG13085, CG1309, CG13117, CG13185, CG13295, CG13339, CG13501, CG13551, CG13585, CG1360, CG13625, CG13631, CG13742, CG13775, CG13806, CG13850, CG13891,
CG13894, CG13912, CG13917, CG13921, CG14186, CG14321, CG14339, CG14352, CG14434, CG1463, CG14657, CG14658, CG14659, CG14671, CG14818, CG1486, CG14995, CG15011, CG15012, CG15096, CG15111, CG15118, CG1513, CG15387, CG15439,
CG15514, CG15515, CG15535, CG15561, CG15717, CG15742, CG15784, CG15824, CG15891, CG15892, CG15908, CG15914, CG1607, CG1671, CG16717, CG16865, CG16896, CG16953, CG17065, CG17202, CG17260, CG17271, CG17327, CG17328, CG17385,
CG17544, CG17568, CG17658, CG17738, CG17776, CG17816, CG1792, CG1840, CG18549, CG18731, CG18749, CG18766, CG18809, CG1888, CG1910, CG1943, CG2059, CG2182, CG2202, CG2211, CG2218, CG2224, CG2611, CG2685, CG2694,
CG2747, CG2865, CG2909, CG2921, CG30015, CG30122, CG30159, CG30373, CG30394, CG30423, CG3045, CG30496, CG3071, CG31021, CG31038, CG3104, CG31145, CG31211, CG31224, CG31275, CG31279, CG31337, CG31365, CG31388, CG31522,
CG31523, CG31637, CG3165, CG31688, CG31751, CG31793, CG31798, CG31974, CG32102, CG32137, CG3223, CG32262, CG32276, CG32388, CG32407, CG32425, CG32436, CG32452, CG3253, CG32579, CG32638, CG32767, CG32982, CG33096, CG33108,
CG33116, CG33144, CG33155, CG33158, CG33170, CG33203, CG33303, CG33654, CG33722, CG33792, CG33798, CG33932, CG3407, CG34140, CG34150, CG3420, CG34228, CG34293, CG34297, CG3430, CG34316, CG34396, CG3448, CG3534, CG3587,
CG3625, CG3652, CG3655, CG3702, CG3726, CG3744, CG3792, CG3815, CG3857, CG3862, CG3919, CG3942, CG3961, CG4036, CG4049, CG4098, CG4119, CG4186, CG42306, CG42307, CG42445, CG42489, CG42556, CG42633, CG42637,
CG42671, CG42676, CG4291, CG4293, CG4318, CG4332, CG43367, CG4360, CG43658, CG43867, CG43897, CG4455, CG44774, CG44838, CG4497, CG4502, CG45263, CG4572, CG4615, CG4658, CG4676, CG4679, CG4686, CG4766, CG4768,
CG4911, CG4935, CG4942, CG4970, CG4975, CG4984, CG5098, CG5131, CG5149, CG5194, CG5235, CG5273, CG5276, CG5500, CG5567, CG5708, CG5742, CG5757, CG5776, CG5793, CG5823, CG5853, CG5854, CG5877, CG5880,
CG5913, CG5916, CG5928, CG5953, CG5986, CG6051, CG6073, CG6094, CG6136, CG6144, CG6191, CG6195, CG6230, CG6321, CG6398, CG6424, CG6465, CG6511, CG6610, CG6685, CG6700, CG6729, CG6785, CG6891, CG7006,
CG7044, CG7183, CG7222, CG7231, CG7379, CG7492, CG7536, CG7601, CG7632, CG7655, CG7656, CG7789, CG7841, CG7849, CG7903, CG7943, CG7970, CG7988, CG8036, CG8097, CG8128, CG8149, CG8188, CG8204, CG8272,
CG8306, CG8360, CG8366, CG8372, CG8468, CG8490, CG8675, CG8788, CG8861, CG9003, CG9018, CG9062, CG9067, CG9135, CG9147, CG9215, CG9338, CG9346, CG9399, CG9410, CG9436, CG9588, CG9636, CG9641, CG9643,
CG9663, CG9706, CG9743, CG9776, CG9784, CG9849, CG9917, Chchd3, CheA29a, Chi, chic, chif, chinmo, CHMP2B, chn, CHOp24, Chro, CIA30, cib, cic, Cip4, Cka, CkIIbeta, Cks30A, ClC-c,
Clic, Clp, ClpX, CNBP, cnc, cnn, cno, Coa8, Cog4, comt, Coq9, cora, coro, corto, cos, COX5A, COX6B, COX7B, Cpsf6, CR11023, CrebA, CrebB, croc, crp, CSN4,
CSN8, CstF64, csul, CtBP, CTCF, Ctl2, Ctr9, CtsF, CtsL1, cue, cuff, Cul1, Cul4, Cul5, cv, cwo, CycA, CycC, CycG, Cyt-b5, Cyt-c1, D, dac, Daxx, Dbp45A,
dco, Dcp-1, DCP1, DCP2, DCTN1-p150, DCTN2-p50, DCTN5-p25, Dd, deltaCOP, Der-1, Dfd, Dg, dgo, dgt1, dgt2, Dh31-R, Dhod, Dhx15, Dim1, DIP2, disco, Dlc90F, Dlg5, Dll, dlt,
dmrt99B, Dmtn, DnaJ-H, DNAlig1, dnc, Dnz1, Doa, Doc1, Doc2, Doc3, dock, Dok, dom, dome, Dp1, Dph1, Dph4, Dpit47, Dpm3, dpr2, dpr20, dpr6, Dr, Drak, Drat,
Dref, Drgx, drm, Dronc, drongo, drpr, Dsor1, Dtwd2, Dus4, dUTPase, dve, E(Pc), E(spl)m3-HLH, E(spl)m7-HLH, E(spl)malpha-BFM, E(var)3-9, E2f1, E5, east, ebd2, ebi, ec, ecd, Edem1, Edg84A,
edl, Efr, egl, Eglp4, eIF1A, eIF2Balpha, eIF2Bdelta, eIF3c, eIF3h, eIF4A, eIF6, elav, elB, elm, Elo68beta, Elp2, Elp6, emc, EMC1, EMC10, EMC2A, ems, en, EndoA, ens,
eRF3, ERp60, ERR, Etfb, eve, Evi5, exex, eya, eyg, f, Fak, fal, FASN1, Fatp1, FBgn0000054, FBgn0000409, FBgn0000497, FBgn0000556, FBgn0001981, FBgn0002607, FBgn0004009, FBgn0005630, FBgn0013984, FBgn0015324, FBgn0022246,
FBgn0025683, FBgn0029082, FBgn0031912, FBgn0032679, FBgn0033059, FBgn0033075, FBgn0033465, FBgn0033466, FBgn0035002, FBgn0035411, FBgn0035416, FBgn0036169, FBgn0041203, FBgn0050007, FBgn0050034, FBgn0086899, FBgn0259704, FBgn0259705, FBgn0261548, FBgn0261606, FBgn0261613, FBgn0265434, Fbl6, Fbw5, Fbxo42,
Fcp3C, fd96Ca, fd96Cb, Fer1HCH, Fer2LCH, Fhos, fidipidine, FIG4, Fim, fkh, fl(2)d, flfl, Fmr1, for, FoxK, Fpgs1, fray, frj, frtz, fry, fsd, Fur1, Fur2, fus, fwd,
fz2, fz4, fzo, Gale, Galphai, Galphaq, gammaCOP, Gasz, GatC, Gbp1, Gbp2, Gbs-70E, GckIII, gcl, GCS2beta, Gdap2, Gdi, gem, geminin, Gen, Gga, Ggamma1, ghi, Gint3, gish,
Git, GlnRS, glo, Glut3, Glut4EF, Gmd, Golgin97, Gp150, Gpat4, Gprk2, Gr63a, grau, grh, grn, gsb, gsb-n, Gsc, GstE11, GstT4, Gtpx, gudu, GXIVsPLA2, Gyc76C, Gycalpha99B, H15,
Hacl, Hap40, Hat1, HDAC1, HDAC4, heix, Hel25E, Hem, HemK2, hep, Herp, HGTX, hid, Hipk, His2Av, Hmbs, Hmgcr, HmgZ, Hmt4-20, Hmu, Hmx, HnRNP-K, Hou, HP5, Hph,
hppy, Hrb27C, Hrd3, Hs2st, Hs6st, Hsf, hth, HtrA2, hts, Hus1-like, Hyls1, I-2, Ide, Idgf2, Ilp5, IM18, imd, ImpE3, ImpL2, Ino80, Inos, insc, IntS6, inv, Invadolysin,
Irbp18, Itgbn, ITP, Itpr, jar, Jarid2, JIL-1, jing, jumu, Kap3, Karybeta3, kay, Kaz, Kcmf1, kdn, Keap1, Khc-73, kibra, kis, klar, Klp10A, Klp64D, klu, kn, kni,
knrl, kra, kraken, Krn, kuk, l(1)G0289, l(2)34Fd, l(2)gd1, l(2)k05819, l(3)05822, l(3)07882, l(3)73Ah, l(3)76BDm, l(3)L1231, l(3)mbt, l(3)neo38, lab, Lac, Lam, lama, Lamtor4, LanB1, LanB2, larp, lbe,
lbl, Ldaf1, Lerp, lili, Lim1, Lim3, Lint-1, Lk6, Lkb1, lncRNA:CR31647, lncRNA:CR46499, loco, lolal, lqfR, Lrr47, Lsm10, LSm3, LTV1, LysB, lz, mab-21, Madm, mago, magu, mahe,
mal, MAN1, mbc, MBD-like, Mccc2, Mcm5, Mcr, MCTS1, Med, MED27, MED4, MED7, meigo, Men-b, MESK2, meso18E, mew, MFS10, Mgat2, mib1, Mic26-27, MICU3, mid, mip130, miple2,
Miro, mirr, Mitofilin, Mkp, Mlc-c, mld, mms4, Mnat9, MnM, Mnr, Mob2, mod(mdg4), mof, Mondo, mor, MP1, Mppe, mre11, MrgBP, mrj, mRpL11, mRpL18, mRpL19, mRpL2, mRpL32,
mRpL34, mRpL35, mRpL37, mRpL40, mRpL53, mRpS10, mRpS18C, mRpS23, mrt, Mrtf, mrva, ms(3)K81, msk, msl-2, msl-3, Mst36Fa, MTA1-like, Mtch, mtd, mth, mthl5, mtm, Mtp, Mtpbeta, mub,
Mulk, Mur11Da, mus312, muskelin, Mvl, Myd88, Myo31DF, MYPT-75D, Naa40, Nak, Naprt, Naus, Nbr, ncd, ncm, ND-23, ND-42, ND-B14.5B, ND-MWFE, ND-PDSW, Ndfip, Neb-cGP, NELF-B, nemy, Nep2,
Nepl8, nero, Nf1, Nhe2, Nhe3, ninaG, nkd, Nmd3, Nmda1, Nmdmc, noc, noi, nom, Non2, Nop10, Nop17l, Nopp140, Nost, Not1, nrv1, nrv2, Ns2, Nsf2, Nt5a, Ntf-2r,
Nuak, nub, Nubpl, nuf, numb, Nup214, Nup37, Nup93-2, Nup98-96, oaf, Oatp30B, oc, Oda, odd, OdsH, Ogg1, opa, Optix, or, Orai, Orc6, Oseg5, osi, otk2, otp,
p23, p24-1, pAbp, pain, Pak, Pak3, pan, PAN3, par-6, pasha, Pax, pb, PCNA2, Pcyt1, Pde8, Pdha, Pdk1, pdm2, Pdrg1, pds5, peb, Pef, PEK, pes, Pex12,
Pex13, Pex14, Pex16, Pfas, Pfrx, Pgant3, Pgant7, PGAP1, PGAP2, Pgi, Pglym78, Pgm1, PGRP-LD, ph-d, ph-p, Phae1, PhKgamma, Phyhd1, Pi3K21B, Pi3K92E, Piezo, PIG-L, PIG-O, PIG-U, Pino,
Pis, Pisd, pita, pix, pk, Pka-C3, pkaap, Pkn, Plc21C, Pli, Plp, plu, Plzf, Pmi, PNPase, pns, PNUTS, pod1, poe, PolG2, PolI, Polr1A, Polr2C, Polr2E, Polr2H,
PolrMT, Pomp, Pop1, porin, POSH, pot, Poxm, Pp2A-29B, Pp2B-14D, Ppa, Ppcs, Ppt1, primo-1, Prip, pros, Prosalpha5, Prosalpha7, Prosap, Prosbeta5, Prp19, Prp38, Prp39, prtp, Psa, Psc,
psidin, ptc, Ptip, Ptp61F, Ptpmeg, Ptpmeg2, PTPMT1, Ptx1, px, PXo, pyd, qless, qm, r, r-l, r2d2, Rab11, Rab14, Rab3GAP1, Rab5, Rab6, RabGGTb, Rac2, Raf, RagC-D,
Rai1, RalGPS, Rap1, RapGAP1, ras, Rassf, raw, rb, Rb97D, Rca1, rdgB, rdog, rdx, RecQ4, ReepA, Ref2, Rel, Reph, repo, Reps, REPTOR, retm, retn, rg, Rgl,
Rh5, RhoBTB, RhoGAP71E, RhoGAP92B, RhoGAPp190, RhoGEF2, RhoGEF3, rib, Rim2, RIOK2, Rlip, Rm62, ro, robo1, rogdi, roh, rols, Rox8, RpL12, RpL13, RpL13A, RpL22, RpL24-like, RpL32, RpL35,
RpL37-1, RpL41, RpL6, RpL9, Rpn5, Rpn8, Rpn9, Rpp20, rpr, RpS11, RpS13, RpS15, RpS15Ab, RpS17, RpS18, RpS20, RpS21, RpS27, RpS28a, RpS29, RpS7, RpS8, RpS9, Rpt1, Rs1,
Rsbp15, rswl, RtcB, Rtnl1, Rubicon, rudhira, RyR, Saf6, salm, Sans, Sap-r, Sas-6, sau, sax, Sbat, Sc2, SC35, scaf, SCaMC, SCCRO3, Sce, scf, Scgbeta, Scm, scny,
SCOT, Scr, scra, scramb1, scrib, ScsbetaG, sd, sdk, sea, Sec24CD, Sec3, Sec6, Sec61alpha, Sec61beta, Seipin, senju, sens-2, SerRS, Sesn, Set, SF1, Sf3b5, sfl, Sfp87B, Sfxn2,
sgl, Sgs3, Sh3beta, Shc, Shmt, shot, shrb, Sik3, sim, sima, simj, Sin1, Sirt1, Sirt2, Sirt4, siz, Skp2, SkpA, SkpB, sky, Slh, sli, Slik, slmb, slp1,
slp2, slv, Smg5, Smyd4-4, sn, Snapin, SNF4Agamma, sni, Snrk, sns, Snx16, Snx21, Snx3, snz, so, sob, Socs36E, sol, Sox100B, Sox14, Sox21b, SoxN, Sp1, SP1173, spas,
spdi, Spec2, spen, spi, spict, spn-D, spoon, Spt5, Sptz, Sqor, sr, sra, Sras, srl, Srp54k, Srp68, Srrm234, ss, Ssl1, ssp3, sstn, ssx, sta, stac, stc,
stck, Strn-Mlck, Stt3A, stwl, stx, su(Hw), Su(z)2, superdeath, Surf6, sut1, Svil, Svip, svp, svr, Sxl, Sym, Synd, Sys1, Syx18, T48, Tab2, tacc, Taf1, Taf10, Taf10b,
TAF1C-like, Taf7, Tak1, Tango5, Tango6, Tango9, tank, tant, tara, Targ1, Targ2, Taz, Tbc1d15-17, Tbc1d22, Tbc1d8-9, Tbca, TBPH, tbrd-2, Tcs5, temp, tex, tey, TfAP-2, TfIIA-S, TfIIFalpha,
tin, tkv, Tmem131, Tmem63, Tmep, Tmtc3, Tnpo-SR, toc, toe, tou, Tpi, TppII, tra2, Traf4, TRAM, Trc8, Trf4-1, trh, trn, Trp1, trsn, Trx2, Trxr1, Tsen2, Tsp3A,
Tsp42Ea, Tsp42Ed, Tsp42Ee, Tsp42El, tsr, Tsr1, Ttc7, tup, twe, tweek, twi, twin, TyrRS, U2A, Uba1, Ubc6, UbcE2H, Ubqn, Uch-L5, udd, Ufl1, UGP, Ugt316A1, Unc-115a, unc-4,
unpg, upd1, upd2, Upf3, UQCR-C1, uri, usp, Usp20-33, Usp47, Vap33, velo, vg, Vha100-2, VhaAC45, VhaM9.7-d, VhaSFD, Vhl, Vinc, vkg, Vlet, Vps13, Vps13B, Vps24, Vps33B, Vps39,
Vps51, Vps8, Vsx1, Vsx2, Vta1, Vti1a, vvl, wac, wake, wcy, wdb, wde, Wdr62, WDR79, wech, Wee1, whd, wkd, wnd, Wnk, Wnt5, wts, wun, Xe7, Xrcc2,
yata, yem, yps, yrt, Ythdc1, Ythdf, ytr, yuri, zda, zen2, zetaCOP, zfh1, zuc
